Mnd1 (MGI:MGI:1924165)
Organism: Mus musculus
Type: Gene Ontology causal activity model

Annotated activities:
- Mnd1 has protein binding; input Rad51 [PMID 11591653]